Complex: FRMD7(FL)-FRMD7(S) complex
Species: Homo sapiens
Database: CORUM
Description: FRMD7 isoform FL and FRMD7 isoform S are splice variants of FRMD7.
Synonyms: FRMD7(isoform FL)-FRMD7(isoform S) complex
Functions: regulation of neuron projection development
Cell line: NE2 cells
Purification: coimmunoprecipitation
Reference: PMID 22128244

Subunits (1):
- FRMD7 (FERM domain containing 7): FERM domain-containing protein 7
